Possible Homo sapiens genes, matched automatically to the figure's text: PTEN, PDK1, PDK2, TSC2, TSC1, MDM2, MTOR, RHEB, BAD, RICTOR

Caption: A schematic representation of the PI3K/Akt/mTOR pathway.
Paper: Targeting PI3K/Akt/mTOR Signaling in Cancer. Camillo Porta, et al. Front Oncol. 2014;4:64. PMC3995050, F1
Pathway figure: The PI3K/Akt/mTOR pathway
